Phenmedipham
KEGG compound C18420

Properties
  Formula: C16H16N2O4
  Exact mass: 300.1110
  Mol weight: 300.31

Classification
  Pesticides > Pesticides > Herbicides > Carbanilate herbicides

Cross-references
  CAS: 13684-63-4
  PubChem: 124489094
  ChEBI: 81734
